Data on one enzyme class from the literature (BRENDA)
Reaction: acyl-CoA + 1-O-(alk-1-enyl)glycero-3-phosphocholine = CoA + plasmenylcholine

Choy, P.C.; Skrzypczak, M.; Lee, D.; Jay, F.T. Acyl-GPC and alkenyl/alkyl-GPC:acyl-CoA acyltransferases (1997), Biochim. Biophys. Acta, 1348, 124-133.
Organisms: Cavia porcellus
Natural substrates and products: linoleoyl-CoA + 1-alkenyl-glycero-3-phosphorylcholine <=> CoA + 1-alkenyl-2-linoleoyl-glycero-3-phosphorylcholine
Substrates and products: linoleoyl-CoA + 1-alkenyl-glycero-3-phosphorylcholine <=> CoA + 1-alkenyl-2-linoleoyl-glycero-3-phosphorylcholine (heart enzyme is highly specific for linoleoyl-CoA)
Activators (+): Ca2+ (enhances activity of microsomal enzyme); Mg2+ (enhances activity of microsomal enzyme)
Inhibitors (-): 1-acyl-glycero-3-phosphorylcholine (non competitive); Ca2+ (mitochondrial enzyme)
Localisation: microsome; mitochondrion
Source tissue: heart
pH optimum: 6-7
Thermal stability: 55 °C (90% loss of activity after 1 min)

Waku, K.; Lands, W.E.M. Acyl coenzyme A:1-alkenyl-glycero-3-phosphorylcholine acyltransferase action in plasmalogen biosynthesis (1968), J. Biol. Chem., 243, 2654-2659.
Organisms: Homo sapiens, Oryctolagus cuniculus
Natural substrates and products: arachidonoyl-CoA + 1-alkenyl-glycero-3-phosphorylcholine <=> CoA + 1-alkenyl-2-arachidonoyl-glycero-3-phosphorylcholine [Homo sapiens, Oryctolagus cuniculus]; linoleoyl-CoA + 1-alkenyl-glycero-3-phosphorylcholine <=> CoA + 1-alkenyl-2-linoleoyl-glycero-3-phosphorylcholine [Homo sapiens, Oryctolagus cuniculus]; oleoyl-CoA + 1-alkenyl-glycero-3-phosphorylcholine <=> CoA + 1-alkenyl-2-oleoyl-glycero-3-phosphorylcholine [Homo sapiens, Oryctolagus cuniculus]
Localisation: sarcoplasmic reticulum (of muscle) [Oryctolagus cuniculus]
Source tissue: erythrocyte [Homo sapiens]; no activity in rabbit brain and heart [Oryctolagus cuniculus]; muscle [Oryctolagus cuniculus]; testis [Oryctolagus cuniculus]
pH optimum: 7.4 (assay at) [Homo sapiens, Oryctolagus cuniculus]
Temperature optimum: 20 °C (assay at) [Homo sapiens, Oryctolagus cuniculus]
Thermal stability: 20 °C (60 min stable) [Homo sapiens]
Purification: partial [Homo sapiens, Oryctolagus cuniculus]

Kameyama, Y.; Shinkai, A. Characterization of 1-alkenyl-sn-glycero-3-phosphorylcholine acyltransferase activity in the microsomes from rat parotid gland (2000), Shika Kiso Igakkai Zasshi, 42, 319-325.
Organisms: Rattus norvegicus
Natural substrates and products: arachidonoyl-CoA + 1-alkenyl-glycero-3-phosphorylcholine <=> CoA + 1-alkenyl-2-arachidonoyl-glycero-3-phosphorylcholine; linoleoyl-CoA + 1-alkenyl-glycero-3-phosphorylcholine <=> CoA + 1-alkenyl-2-linoleoyl-glycero-3-phosphorylcholine; oleoyl-CoA + 1-alkenyl-glycero-3-phosphorylcholine <=> CoA + 1-alkenyl-2-oleoyl-glycero-3-phosphorylcholine
KM: 0.00091 mM for oleoyl-CoA; 0.0297 mM for 1-alkenyl-glycero-3-phosphorylcholine
Specific activity: specific activity for various acyl-CoAs
Localisation: microsome
Source tissue: parotid gland

Okada, A. Composition of ether-linked glycerophospholipids and properties of microsomal lysoplasmenylcholine acyltransferase in rat submandibular and sublingual glands (1991), Shika Kiso Igakkai Zasshi, 33, 428-445.
Organisms: Rattus norvegicus
Natural substrates and products: arachidonoyl-CoA + 1-alkenyl-glycero-3-phosphorylcholine <=> CoA + 1-alkenyl-2-arachidonoyl-glycero-3-phosphorylcholine; oleoyl-CoA + 1-alkenyl-glycero-3-phosphorylcholine <=> CoA + 1-alkenyl-2-oleoyl-glycero-3-phosphorylcholine
KM: 0.00077 mM for oleoyl-CoA (submandibular gland); 0.0008-0.0009 mM for oleoyl-CoA; 0.00086 mM for oleoyl-CoA (sublingual gland); 0.0265 mM for 1-alkenyl-glycero-3-phosphorylcholine (submandibular gland); 0.0267 mM for 1-alkenyl-glycero-3-phosphorylcholine (sublingual gland)
Specific activity: specific activity for various acyl-CoAs
Localisation: microsome
Source tissue: sublingual gland; submandibular gland

Enzyme: EC 2.3.1.25: plasmalogen synthase.
Class: Transferases > Acyltransferases > Transferring groups other than aminoacyl groups
Synonyms: 1-alkenyl-glycero-3-phosphorylcholine:acyl-CoA acyltransferase, 1-alkenyl-GPC acyltransferase, lyso-PmeC ATase, lysophosphatidylcholine acyltransferase, lysoplasmenylcholine acyltransferase, O-1-alkenylglycero-3-phosphorylcholine acyltransferase, synthase, plasmalogen
KEGG pathways: Ether lipid metabolism
Choy 1997, Protein: guinea pig
Kameyama 2000, Protein: male Wistar
Okada 1991, Protein: Sprague Dawley